Kinetic measurements of one enzymatic reaction
Serratia fonticola: beta-lactamase (EC 3.5.2.6), P80545. Source: Characterization and amino acid sequence analysis of a new oxyimino cephalosporin-hydrolyzing class A beta-lactamase from Serratia fonticola CUV (PMID 9300809).
  - forward direction; rate law Michaelis-Menten; recombinant; pH 7, 37 °C; kcat 460 s^-1, kcat/Km(Amoxycillin) 1.315e+07 M^-1 s^-1, Km(Amoxycillin) 3.5e-05 M

Reaction: H2O + Amoxycillin <-> Substituted beta-amino acid (SABIO-RK)
MetaNetX Reaction: MNXR134080